Estrogen Signaling Dictates Musculoskeletal Stem Cell Behavior: Sex Differences in Tissue Repair
Estrogen Signaling Dictates Musculoskeletal Stem Cell Behavior: Sex Differences in Tissue Repair. Kelsey E. Knewtson, et al. Tissue Eng Part B Rev.  August 2022;28(4):789-812. PMC9419932, F4

Summary of pathways linked to effects of E2 on stem cells of the musculoskeletal system. (A) Many effects have been linked to canonical estrogen receptors α and/or β. The canonical estrogen signaling pathway is pictured featuring homodimerization, although not all the listed effects have been linked exclusively to this pathway and the types of dimers formed have not been investigated. Effects seen in studies that did not investigate both receptors were omitted. (B) Other cell responses have been linked to membrane-bound estrogen receptors such as GPR30 rather than canonical estrogen receptors. (C) The PI3K/AKT pathway has been linked to several cell responses to estrogen treatment. This pathway can be activated by estrogen signaling through routes, including estrogen-stimulated promotion of transcription of PI3K/AKT pathway components and the direct binding of the estrogen/estrogen receptor complex to the p85 subunit of PI3K/AKT, as previously reviewed. Figure created using BioRender.com AKT, protein kinase B; EGFR, epidermal growth factor receptor; ER, estrogen receptor; GPR30, G protein-coupled receptor 30; IGF-1, insulin-like growth factor 1; IGFR-1, insulin-like growth factor receptor-1; PDK1, phosphoinositide-dependent kinase-1; PI3K, phosphoinositide 3-kinase; PTEN, phosphatase and tensin homolog; RTK, receptor tyrosine kinase. Color images are available online.

Candidate Homo sapiens genes, from OCR of the figure and alias matching: ERG, EGFR, PTEN, PDK1, IGF1
Candidate Mus musculus genes, from OCR of the figure and alias matching: Erg, Egfr, Pten, Pdk1
